Phosphatidylserine in an organism that the file does not name
Subsystem of OptFlux repository model iMA871, a genome-scale metabolic model of an organism that the file does not name. It holds 6 reactions and 5 genes.

reaction | equation | compartment | EC | gene rule | PMID
Glycerol-3-phosphate acyltransferase | 0.061 Eicosanoyl-[acp] + 0.031 Tetradecanoyl-[acp] + 0.016 Hexadecadienoyl-[acp]_C16H27OSR + 0.045 Hexadecenoyl-[acp]_C16H29OSR + 0.081 Octadecatrienoyl-[acp]_C18H29OSR + 0.022 Dodecanoyl-[acp] + 0.214 Hexadecanoyl-[acp] + 0.183 Octadecadienoyl-[acp]_C18H31OSR + 0.022 Tetradecenoyl-[acp]_C14H25OSR + Glycerone phosphate_C3H7O6P + 0.08 Octadecanoyl-[acp] + 0.045 Heptadecanoyl-[acp]_C17H33OSR + 0.2 Octadecenoyl-[acp]_C18H33OSR -> 1-acyl-sn-glycerone phosphate used for phosphatidylserine + Acyl-carrier protein_HSR | cytoplasm | 2.3.1.15 | g188006 | -
Acyldihydroxyacetonephosphate reductase/ acylglycerone-phosphate reductase | 1-acyl-sn-glycerone phosphate used for phosphatidylserine + NADPH_C21H30N7O17P3 -> 1-acyl-sn-glycerol-3-phosphate used for phosphatidylserine + NADP(+)_C21H28N7O17P3 | cytoplasm | 1.1.1.101 | g184098 | -
1-acylglycerol-3-phosphate acyltransferase | 0.061 Eicosanoyl-[acp] + 0.031 Tetradecanoyl-[acp] + 0.016 Hexadecadienoyl-[acp]_C16H27OSR + 0.045 Hexadecenoyl-[acp]_C16H29OSR + 0.081 Octadecatrienoyl-[acp]_C18H29OSR + 1-acyl-sn-glycerol-3-phosphate used for phosphatidylserine + 0.022 Dodecanoyl-[acp] + 0.214 Hexadecanoyl-[acp] + 0.183 Octadecadienoyl-[acp]_C18H31OSR + 0.022 Tetradecenoyl-[acp]_C14H25OSR + 0.08 Octadecanoyl-[acp] + 0.045 Heptadecanoyl-[acp]_C17H33OSR + 0.2 Octadecenoyl-[acp]_C18H33OSR -> Acyl-carrier protein_HSR + Phosphatidate used for phosphatidylserine | cytoplasm | 2.3.1.51 | g126602 | -
Cdp-diacylglycerol synthetase (phosphatidate cytidylyltransferase ) | CTP_C9H16N3O14P3 + Phosphatidate used for phosphatidylserine <-> Cdp-diacylglycerol used for phosphatidylserine + Pyrophosphate_H4O7P2 | cytoplasm | 2.7.7.41 | g181254 | -
Phosphatidylserine synthase | Cdp-diacylglycerol used for phosphatidylserine + L-Serine_C3H7NO3 <-> CMP_C9H14N3O8P + Phosphatidylserine_C8H12NO10PR2 | cytoplasm | 2.7.8.8 | g51030 | -
Glycerol-3-phosphate acyltransferase | 0.061 Eicosanoyl-[acp] + 0.031 Tetradecanoyl-[acp] + 0.016 Hexadecadienoyl-[acp]_C16H27OSR + 0.045 Hexadecenoyl-[acp]_C16H29OSR + 0.081 Octadecatrienoyl-[acp]_C18H29OSR + 0.022 Dodecanoyl-[acp] + 0.214 Hexadecanoyl-[acp] + 0.183 Octadecadienoyl-[acp]_C18H31OSR + 0.022 Tetradecenoyl-[acp]_C14H25OSR + Glycerol 3-phosphate + 0.08 Octadecanoyl-[acp] + 0.045 Heptadecanoyl-[acp]_C17H33OSR + 0.2 Octadecenoyl-[acp]_C18H33OSR -> Acyl-carrier protein_HSR + 1-acyl-sn-glycerol-3-phosphate used for phosphatidylserine | cytoplasm | 2.3.1.15 | g188006 | -